Nfix mouse PMID:30272140
GO-CAM causal activity model. Organism: Mus musculus.

Activities:
1. activity of Nfix [mutant phenotype: PMID 30272140]
   occurs in: forebrain neuroblast [PMID 30272140]
   is causally upstream of or within collateral sprouting [mutant phenotype: PMID 30272140]
2. activity of Nfix [mutant phenotype: PMID 30272140]
   occurs in: brain subventricular zone [PMID 30272140]
   is causally upstream of or within step 3 (gene expression) [mutant phenotype: PMID 30272140]
3. gene expression
   input: Npr2 [PMID 30272140]
4. activity of Nfix [mutant phenotype: PMID 30272140]
   is causally upstream of or within neuroblast migration [mutant phenotype: PMID 30272140]

Gene products: Nfix, Npr2